Regulated entity: ADAR
Type: protein
Organism: Homo sapiens
Identifier: P55265
Protein name: Double-stranded RNA-specific adenosine deaminase

Curated causal relations that act on it:
1. AKT (protein family: AKT1, AKT2, AKT3) down-regulates the activity of ADAR by phosphorylation at Thr1033 (RLGERLRtMSCSDKI).
  Evidence (PMID 31095429; in vitro): AKT-dependent phosphorylation of the adenosine deaminases ADAR-1 and -2 inhibits deaminase activity. Using site-directed mutagenesis of suspected AKT phosphorylation sites, AKT was found to primarily phosphorylate ADAR1p110 and ADAR2 on T738 and T553, respectively, and overexpression of the phosphomimic mutants ADAR1p110 (T738D) and ADAR2 (T553D) resulted in a 50-100% reduction in editase activity.
2. AKT1 (RAC-alpha serine/threonine-protein kinase) down-regulates the activity of ADAR by phosphorylation at Thr1033 (RLGERLRtMSCSDKI).
  Evidence (PMID 31095429; in vitro): AKT-dependent phosphorylation of the adenosine deaminases ADAR-1 and -2 inhibits deaminase activity. Coimmunoprecipitation studies and in vitro kinase assays revealed that AKT-1, -2, and -3 interact with both ADAR1p110 and ADAR2 and phosphorylate these RNA editases. Using site-directed mutagenesis of suspected AKT phosphorylation sites, AKT was found to primarily phosphorylate ADAR1p110 and ADAR2 on T738 and T553, respectively
3. AKT2 (RAC-beta serine/threonine-protein kinase) down-regulates the activity of ADAR by phosphorylation at Thr1033 (RLGERLRtMSCSDKI).
  Evidence (PMID 31095429; in vitro): AKT-dependent phosphorylation of the adenosine deaminases ADAR-1 and -2 inhibits deaminase activity. Coimmunoprecipitation studies and in vitro kinase assays revealed that AKT-1, -2, and -3 interact with both ADAR1p110 and ADAR2 and phosphorylate these RNA editases. Using site-directed mutagenesis of suspected AKT phosphorylation sites, AKT was found to primarily phosphorylate ADAR1p110 and ADAR2 on T738 and T553, respectively
4. AKT3 (RAC-gamma serine/threonine-protein kinase) down-regulates the activity of ADAR by phosphorylation at Thr1033 (RLGERLRtMSCSDKI).
  Evidence (PMID 31095429; in vitro): AKT-dependent phosphorylation of the adenosine deaminases ADAR-1 and -2 inhibits deaminase activity. Coimmunoprecipitation studies and in vitro kinase assays revealed that AKT-1, -2, and -3 interact with both ADAR1p110 and ADAR2 and phosphorylate these RNA editases. Using site-directed mutagenesis of suspected AKT phosphorylation sites, AKT was found to primarily phosphorylate ADAR1p110 and ADAR2 on T738 and T553, respectively